LexA regulon
Vibrio shilonii AK1, RegPrecise 3

Biological process: SOS response
Effector: DNA damage
Regulator family: LexA
Regulator locus tag: VSAK1_12472
Regulog: LexA - Vibrionales
Regulator type: Transcription factor
Regulation mode: repressor
Size: 24 genes in 17 operons
Method: comparative genomics reconstruction; positions are relative to the first gene's start codon

Regulated operons:
- rmuC. Site: ATCTGGACATTTATCCAGTA at -170 (score 5.3). Genes: rmuC (VSAK1_13165): DNA recombination protein RmuC.
- lexA. Sites: TACTGGATATACTCACAGTT at -45 (score 5.4); AACTGTATAAACAGACAGGT at -25 (score 5.7). Genes: lexA (VSAK1_12472): SOS-response repressor and protease LexA (EC 3.4.21.88).
- recA-recX. Site: CACTGTATGAATCAACAGTA at -131 (score 5.4). Genes: recA (VSAK1_02059): Recombinase A; recX (VSAK1_02064): Regulatory protein RecX.
- recN. Sites: TACTGTATAAAGAAACAGTA at -68 (score 6); TACTGAATTTACATACAGTA at -46 (score 5.6); TAATGTTCATTTAAACAGGT at -28 (score 4.9). Genes: recN (VSAK1_11915): DNA repair protein RecN.
- topB. Site: AACTGGCTATTTATACAGTT at -90 (score 5.5). Genes: topB (VSAK1_03504): DNA topoisomerase III (EC 5.99.1.2).
- mutH. Site: CACTGATTATTCATACAGCA at -177 (score 4.9). Genes: mutH (VSAK1_11158): DNA mismatch repair endonuclease MutH.
- VC1191. Sites: TACAGTATTCTTATACAGTA at -204 (score 5.1); TACTGTATACACATACAGCA at -39 (score 5.6). Genes: VC1191 (VSAK1_06160): Superfamily II DNA and RNA helicase.
- xerD-dsbC-dsbC-recJ. Site: TACTGTATAAACATCCAAGA at -21 (score 5.2). Genes: xerD (VSAK1_11208): Site-specific recombinase XerD; dsbC (VSAK1_11203): Thiol:disulfide interchange protein; dsbC (VSAK1_11198): Thiol:disulfide interchange protein; recJ (VSAK1_11193): Single-stranded-DNA-specific exonuclease RecJ (EC 3.1.-.-).
- intIA. Site: AACTGTACACAAACACAGTA at -32 (score 5.4). Genes: intIA (VSAK1_25360): Integron integrase IntI4.
- imuA-imuB-dnaE2. Site: TACTGTACATATATACAGGT at -27 (score 5.9). Genes: imuA (VSAK1_26830): Predicted RecA/RadA recombinase; imuB (VSAK1_26835): DNA polymerase-like protein PA0670; dnaE2 (VSAK1_26840): DNA polymerase III alpha subunit (EC 2.7.7.7).
- VC1368. Sites: TACTGGATATTCATACAGCA at -65 (score 5.6); TACTGGTTGTACATACAGCA at -37 (score 5.3). Genes: VC1368 (VSAK1_25105): Conserved hypothetical protein.
- recG. Site: AACTGTACAAAAAGACAGTA at -64 (score 5.7). Genes: recG (VSAK1_09763): ATP-dependent DNA helicase RecG (EC 3.6.1.-).
- dinB. Site: AACTGTATAAATAAACAGTT at -24 (score 6.2). Genes: dinB (VSAK1_12155): DNA polymerase IV (EC 2.7.7.7).
- ruvA-ruvB. Site: AACTGGATACCTATCCAGTT at -66 (score 5.4). Genes: ruvA (VSAK1_00385): Holliday junction DNA helicase RuvA; ruvB (VSAK1_00390): Holliday junction DNA helicase RuvB.
- uvrA. Site: ACCTGTTTTTTTATCCAGTA at -84 (score 5.3). Genes: uvrA (VSAK1_08166): Excinuclease ABC subunit A.
- uvrD. Site: ATATGTATAAATAACCAGTA at -30 (score 5.3). Genes: uvrD (VSAK1_24239): ATP-dependent DNA helicase II.
- yebG. Site: ATCTGTATAAACAGACAGTA at -57 (score 5.6). Genes: yebG (VSAK1_08581): SOS regulon DNA damage-inducible protein.
